Drug: Glucose (JP19)
KEGG drug D00009
Also called: Purified glucose (JP19); D-Glucose

## Properties
Formula: C6H12O6
Exact mass: 180.0634
Mol weight: 180.16

## Efficacy
Supplement (nutrient)

## Classification
Anatomical Therapeutic Chemical (ATC) classification > B BLOOD AND BLOOD FORMING ORGANS > B05 BLOOD SUBSTITUTES AND PERFUSION SOLUTIONS > B05C IRRIGATING SOLUTIONS > B05CX Other irrigating solutions > B05CX01 Glucose
Anatomical Therapeutic Chemical (ATC) classification > V VARIOUS > V04 DIAGNOSTIC AGENTS > V04C OTHER DIAGNOSTIC AGENTS > V04CA Tests for diabetes > V04CA02 Glucose
Anatomical Therapeutic Chemical (ATC) classification > V VARIOUS > V06 GENERAL NUTRIENTS > V06D OTHER NUTRIENTS > V06DC Carbohydrates > V06DC01 Glucose
Therapeutic category of drugs in Japan > 3  Agents affecting metabolism > 32  Nutrients, tonics > 323  Saccharide preparations > 3231  Glucoses
Risk category of Japanese OTC drugs > Third-class OTC drugs > Inorganic and organic chemicals > Glucose
Drugs listed in the Japanese Pharmacopoeia > Chemicals

## Comment
Same as: C00031
Therapeutic category: 3231
ATC code: B05CX01 V04CA02 V06DC01
Chemical structure group: DG00188
Product (DG00188): D00009<JP> D02325<US>
Product (mixture): D02019<JP> D04109<JP> D04963<JP> D04978<JP> D08741<JP>

## Cross-references
CAS: 50-99-7
PubChem: 7847077
ChEBI: 4167
PDB-CCD: BGC[PDBj] GLC[PDBj]
LigandBox: D00009
J-GLOBAL: J4.109B
